E 4031
Rattus norvegicus, Comparative Toxicogenomics Database, MeSH C063968

Interactions in context:
- E 4031 inhibits the reaction [Corticosterone inhibits the reaction [CRH protein results in increased secretion of Adrenocorticotropic Hormone]] (PMID 18835572)
- E 4031 inhibits the reaction [Progesterone results in decreased localization of KCNH2 protein] (PMID 21525004)
